Class: protein

Ligands:
salvianolic acid B (inhibitor, inhibition; mouse; PMID 39443080)

Target: CD226 molecule
Family: CD molecules
Genes: human CD226; mouse Cd226; rat Cd226